MNXR191682: acetone carboxylase

Reaction: hydrogencarbonate + butan-2-one + 2 ATP + 3 H2O = 4 H(+) + 3-oxopentanoate + 2 AMP + 4 phosphate
Mass and charge balanced.
Compounds:
- hydrogencarbonate (MNXM1094693; chebi:17544), CHO3, charge -1, SMILES [H]OC(=O)[O-]
- butan-2-one (MNXM146122; chebi:28398), C4H8O, charge 0, SMILES CCC(C)=O
- ATP (MNXM3; chebi:30616), C10H12N5O13P3, charge -4, SMILES NC1=NC=NC2=C1N=CN2[C@@H]1O[C@H](COP(=O)([O-])OP(=O)([O-])OP(=O)([O-])[O-])[C@@H](O)[C@H]1O
- H2O (WATER; mnx:WATER), H2O, charge 0, SMILES [H]O[H]
- H(+) (MNXM1; mnx:PROTON), H, charge 1, SMILES [H+]
- 3-oxopentanoate (MNXM36765; chebi:20177), C5H7O3, charge -1, SMILES CCC(=O)CC(=O)[O-]
- AMP (MNXM728294; chebi:456215), C10H12N5O7P, charge -2, SMILES NC1=NC=NC2=C1N=CN2[C@@H]1O[C@H](COP(=O)([O-])[O-])[C@@H](O)[C@H]1O
- phosphate (MNXM9; chebi:43474), HO4P, charge -2, SMILES [H]OP(=O)([O-])[O-]
EC numbers: 6.4.1.6 (acetone carboxylase)

The same reaction in each source database:
- MetaCyc RXN-17566: butan-2-one + hydrogen carbonate + 2 ATP + 3 H2O => 3-oxopentanoate + 2 AMP + 4 phosphate + 4 H+
- Rhea 65292: butan-2-one + hydrogencarbonate + 2 ATP + 3 H2O = 3-oxopentanoate + 2 AMP + 4 phosphate + 4 H(+)
